MNXR133792: 3,4-dihydroxyphenylacetate 2,3-dioxygenase

Reaction: 2-Hydroxy-5-nitro-muconate semialdehyde = 4-nitrocatechol + O2
Not balanced or not checked.
Compounds:
- 2-Hydroxy-5-nitro-muconate semialdehyde (MNXM165932; sabiorkM:23396)
- 4-nitrocatechol (MNXM1982; chebi:57730), C6H4NO4, charge -1, SMILES O=[N+]([O-])C1=CC=C([O-])C(O)=C1
- O2 (MNXM735438; chebi:15379), O2, charge 0, SMILES O=O
EC numbers: 1.13.11.15 (3,4-dihydroxyphenylacetate 2,3-dioxygenase); 1.13.11.2 (catechol 2,3-dioxygenase)

The same reaction in each source database:
- SABIO-RK 9552: O2 + 4-Nitrocatechol = 2-Hydroxy-5-nitro-muconate semialdehyde
